Organism: Delftia acidovorans SPH-1
Source: RegPrecise 3
Regulator type: Transcription factor
Regulation mode: repressor
Size: 2 genes in 1 operons
Method: comparative genomics reconstruction; positions are relative to the first gene's start codon

Regulated operons:
- nrdA-nrdB. Sites: ACACTACAGGTAGTGC at -172 (score 5.5); ACACCATATCTAGTGT at -141 (score 5.4). Genes: nrdA (Daci_1501): Ribonucleotide reductase of class Ia (aerobic), alpha subunit (EC 1.17.4.1); nrdB (Daci_1500): Ribonucleotide reductase of class Ia (aerobic), beta subunit (EC 1.17.4.1).

Regulon: NrdR regulon
Biological process: Deoxyribonucleotide biosynthesis
Effector: Deoxyribonucleotides
Regulator family: NrdR
Regulator locus tag: Daci_4956
Regulog: NrdR - Comamonadaceae
